HSD17B7 (Homo sapiens): relations recorded in Comparative Toxicogenomics Database
Pathway Commons computed the links between genes from records about chemicals. Many just mean that two genes share a chemical or a treatment in the cited papers.

HSD17B7 catalyses a step that follows the step catalysed by AKR1C3 [PMID 16054388, 19010312, 20036328]; ALPP [PMID 1495895, 16054388]; CGB3 [PMID 16054388, 19541795, 20667998, 21427060, 22429990]; CGB5 [PMID 16054388, 19541795, 20667998, 21427060, 22429990]; CGB8 [PMID 16054388, 19541795, 20667998, 21427060, 22429990]; CYP17A1 [PMID 16054388, 21427057]; CYP19A1 [PMID 4370479, 9435150, 12568797, 12829805, 16024248, 16030167 and 5 more]; CYP2C19 [PMID 9714305, 16054388]; CYP3A7 [PMID 15985487, 16054388]; FSHB [PMID 15070871, 16054388, 17028438, 18535249, 29273543]; HSD17B1 [PMID 16054388, 18855374]; HSD17B12 [PMID 16054388, 16166196, 17280614, 17641292]; HSD17B2 [PMID 16054388, 18855374]; HSD17B4 [PMID 16054388]; IGF2 [PMID 16054388, 24055520]; IL6 [PMID 16054388]; SHBG [PMID 16054388, 16926255]; STS [PMID 2668275, 2969800, 6957717, 12732193, 14643063, 16054388]; TGFB1 [PMID 16054388, 18635743]; TNF [PMID 16030167, 16054388].
HSD17B7 catalyses a step that precedes the step catalysed by ABCB1 [PMID 15290871, 16054388]; ABCC3 [PMID 16054388, 35066093]; AKR1C3 [PMID 16054388, 19010312, 20036328]; CGB3 [PMID 16054388, 22429990]; CGB5 [PMID 16054388, 22429990]; CGB8 [PMID 16054388, 22429990]; COMT [PMID 16054388, 22285433]; CYP19A1 [PMID 9435150, 16024248, 16030167, 16054388, 16569475, 21259292 and 2 more]; CYP1A1 [PMID 10910964, 11186135, 15142886, 15377160, 15507517, 15805301 and 4 more]; CYP1A2 [PMID 9380738, 10910964, 12732193, 15961252, 16054388, 16790556]; CYP1B1 [PMID 1449532, 8910454, 9380738, 10910964, 11074351, 12732193 and 11 more]; CYP2C19 [PMID 9714305, 16054388]; CYP3A4 [PMID 1449532, 2271712, 8910454, 9047321, 9380738, 9714305 and 4 more]; DHRS11 [PMID 16054388, 30926317]; FLG [PMID 16054388, 30245359]; FSHB [PMID 15781295, 16054388, 17028438, 18401014, 18535249, 18635743 and 6 more]; HADH [PMID 10600649, 16054388]; HSD17B1 [PMID 16054388, 18855374]; HSD17B12 [PMID 16054388, 16166196, 17280614, 17641292]; HSD17B2 [PMID 16054388]; HSD17B4 [PMID 16054388]; IGF2 [PMID 16054388, 24055520]; PAEP [PMID 16054388, 17649829]; SULT1A1 [PMID 11181495, 16054388, 16517757, 17433394]; SULT1A3 [PMID 11181495, 16054388].
HSD17B7 catalyses a step that precedes the step catalysed by SULT1E1 [PMID 11301044, 16054388, 18161906, 19646966, 23959441]; TGFB1 [PMID 16054388, 18635743]; UGT1A1 [PMID 15117964, 15472229, 15593333, 15769885, 16051636, 16054388 and 6 more]; UGT1A10 [PMID 9295054, 12732193, 15117964, 15472229, 16054388]; UGT1A3 [PMID 15117964, 15472229, 16054388, 30776358]; UGT1A7 [PMID 15117964, 15502008, 16054388]; UGT1A8 [PMID 15117964, 15472229, 16054388, 17898154]; UGT1A9 [PMID 15472229, 16054388]; UGT2B7 [PMID 15472229, 16051636, 16054388, 17898154].
HSD17B7 changes the state of ACYP1 [PMID 16054388, 27156127]; ADORA1 [PMID 16054388, 19698761]; AGR2 [PMID 16054388, 20531310]; AGT [PMID 16054388, 19698761]; AHR [PMID 15026081, 16054388, 16489025, 16675542, 20436506, 20631324 and 3 more]; AICDA [PMID 16054388, 19139166]; AKT1 [PMID 16054388, 19435893]; APP [PMID 12182891, 16054388]; AR [PMID 12676605, 14565775, 14751673, 15597887, 15994348, 16054388 and 7 more]; ARF6 [PMID 16054388, 27156127]; ARNT [PMID 16054388, 16675542, 22071320, 22235307, 24299737]; ATP4A [PMID 16054388, 27156127]; BECN1 [PMID 16054388, 21034808]; BID [PMID 12574206, 16054388, 16413991, 19095654, 31278978]; BLOC1S1 [PMID 16054388, 29389661, 32088792]; BRCA1 [PMID 16054388, 16417649, 16489025, 20631324]; BRD8 [PMID 16054388, 29389661, 32088792]; BTRC [PMID 16054388, 26990689]; C2CD3 [PMID 16054388, 27156127]; CACNA1E [PMID 16054388, 23197648]; CACNB3 [PMID 16054388, 23197648]; CAD [PMID 16054388, 16675542]; CAPN1 [PMID 16054388, 24440569]; CARM1 [PMID 16054388, 20360387]; CASP3 [PMID 15615701, 16054388, 19095654, 19347870, 21732360, 24954032 and 2 more].
HSD17B7 changes the state of CASP9 [PMID 16054388, 33484789]; CATSPERE [PMID 16054388, 27156127]; CBX3 [PMID 16054388, 27156127]; CCDC158 [PMID 16054388, 27156127]; CCDC47 [PMID 16054388, 27156127]; CCL2 [PMID 10614622, 16054388]; CCN5 [PMID 16054388, 29389661]; CCND1 [PMID 9705214, 16054388, 19838210]; CCNE1 [PMID 16054388, 23624423]; CCNG2 [PMID 16054388, 22596188]; CD58 [PMID 16054388, 27156127]; CDC14A [PMID 16054388, 27156127]; CDK2 [PMID 9705214, 16054388]; CDK4 [PMID 9705214, 16054388]; CDKN1A [PMID 9705214, 16054388, 20696891, 23684557]; CEBPB [PMID 16054388, 17395694]; CHD9 [PMID 16054388, 29389661]; CHRNA3 [PMID 11711029, 16054388]; CHRNA4 [PMID 11517245, 16054388]; CHRNB2 [PMID 11517245, 16054388]; CHRNB4 [PMID 11711029, 16054388]; CNOT1 [PMID 16054388, 29389661]; COG3 [PMID 16054388, 27156127]; COMT [PMID 16054388, 30684530]; CREBBP [PMID 16054388, 16417649, 17872375, 19620290, 19698761, 24771768 and 5 more].
HSD17B7 changes the state of CTNNB1 [PMID 16054388, 26990689, 27156127]; CTSD [PMID 2278856, 7498097, 7909315, 8384872, 8385571, 16054388 and 3 more]; CXCL12 [PMID 16054388, 20549624]; CXCL8 [PMID 16054388, 16517565, 19401270]; CYC1 [PMID 16054388, 27156127]; CYP19A1 [PMID 16039845, 16054388]; CYP1A1 [PMID 15026081, 15837795, 15964790, 16054388, 16675542, 22235307 and 2 more]; CYP1A2 [PMID 16054388, 27966929]; CYP1B1 [PMID 16054388, 19563207, 22071320, 24299737, 27966929]; CYP2A6 [PMID 16054388, 17646279]; CYP2C9 [PMID 16054388, 21768169]; CYP3A4 [PMID 9047321, 16054388, 27966929]; DEK [PMID 16054388, 23071688]; DHRS9 [PMID 16054388, 20404318]; DHX30 [PMID 16054388, 29389661]; DNAJA3 [PMID 16054388, 27156127]; DNAJB11 [PMID 16054388, 27156127]; DNMT1 [PMID 16054388, 20631324, 32986415]; DNMT3B [PMID 16054388, 30684530]; DYSF [PMID 16054388, 27156127]; E2F1 [PMID 16054388, 28880708]; EDN1 [PMID 16054388, 21795739]; EFHD2 [PMID 16054388, 27156127]; EFR3A [PMID 16054388, 27156127]; EGFR [PMID 16054388, 31468104].
HSD17B7 changes the state of EIF2S1 [PMID 16054388, 27156127]; ENAH [PMID 16054388, 27156127]; EP300 [PMID 16054388, 16489025, 23665804, 24771768, 25088689, 25725483 and 4 more]; ESR1 [PMID 8858116, 9048584, 9168004, 9391166, 9439733, 9460653 and 202 more]; ESR2 [PMID 8650195, 9492041, 10619402, 10964929, 11014220, 11258963 and 61 more]; ESRRG [PMID 16054388, 22935422]; EZH2 [PMID 16054388, 25088689]; FAS [PMID 16054388, 19139166]; FHL2 [PMID 15666801, 16054388]; FLNC [PMID 16054388, 27156127]; FLT1 [PMID 16054388, 19828145]; FOS [PMID 16054388, 17157789]; FOXM1 [PMID 16054388, 20208560]; FOXO1 [PMID 16054388, 21768169]; G6PC1 [PMID 16054388, 21768169]; GH1 [PMID 15772906, 16054388]; GIPC1 [PMID 16054388, 27156127]; GLUD1 [PMID 16054388, 27156127]; GNA12 [PMID 16054388, 27156127]; GNAQ [PMID 16054388, 23665804, 27156127, 29389661, 32088792]; GNB3 [PMID 16054388, 27156127]; GNRH1 [PMID 10566683, 16054388]; GPC4 [PMID 16054388, 27156127]; GPER1 [PMID 16054388, 17088055, 21300668, 25616260, 28858478, 29790728]; GPS2 [PMID 16054388, 19858209].
HSD17B7 changes the state of GREB1 [PMID 16054388, 20068169, 20846786, 23019147, 23583297, 24299737 and 2 more]; GSK3B [PMID 16054388, 26990689]; GSN [PMID 16054388, 29389661]; H1-3 [PMID 16054388, 27156127]; H19 [PMID 16054388, 17962382]; HDAC1 [PMID 16054388, 16489025, 30684530]; HELZ2 [PMID 16054388, 29389661, 32088792]; HNF4A [PMID 16054388, 21768169]; HOXA10 [PMID 15236964, 15890768, 16054388]; HOXB9 [PMID 16054388, 27182052]; HOXC6 [PMID 16054388, 25725483]; HR [PMID 16054388, 29389661]; HSD11B1 [PMID 16054388, 25526675]; HSD17B10 [PMID 16054388, 27156127]; HSD17B2 [PMID 16054388, 21972996]; HSDL2 [PMID 16054388, 25526675]; HSF2 [PMID 16054388, 17395694]; HSPA7 [PMID 16054388, 27156127]; HSPB1 [PMID 11174852, 16054388, 19698761]; HSPB8 [PMID 16054388, 22071320, 31614463]; HSPH1 [PMID 16054388, 31614463]; HTR1A [PMID 16054388, 21990073]; IDH3A [PMID 16054388, 27156127]; IGF1 [PMID 15809018, 16054388, 17872375, 19920132]; IGF1R [PMID 16024245, 16054388, 19815064, 23094148].
HSD17B7 changes the state of IGF2 [PMID 16037384, 16054388]; IGFBP1 [PMID 16054388, 20085912]; IGFBP2 [PMID 15809018, 16054388]; IGFBP3 [PMID 15809018, 16054388]; IL11 [PMID 16054388, 20074812]; IL12A [PMID 16054388, 20130130]; IL12B [PMID 16054388, 20130130]; IL1B [PMID 16054388, 16934544]; IL1RN [PMID 16054388, 16934544]; IL6 [PMID 12538720, 15528032, 15983630, 16054388, 17266178, 17532054 and 4 more]; ILK [PMID 16054388, 29389661, 32088792]; INF2 [PMID 16054388, 27156127]; INHBA [PMID 16054388, 17636213]; IRS1 [PMID 16054388, 19435893]; ITGB3BP [PMID 16054388, 29389661]; JMJD1C [PMID 16054388, 29389661]; JPT2 [PMID 16054388, 27156127]; JUN [PMID 16054388, 17088408, 17395694]; JUND [PMID 16054388, 23019147]; KARS1 [PMID 16054388, 27156127]; KAT2B [PMID 16054388, 24771768]; KAT5 [PMID 16054388, 29389661, 32088792]; KHDRBS2 [PMID 16054388, 27156127]; KLK3 [PMID 15950459, 16054388]; KLRC1 [PMID 16054388, 17962382].
HSD17B7 changes the state of KLRC3 [PMID 16054388, 17395694]; KMT2B [PMID 16054388, 29389661]; KMT2C [PMID 16054388, 25088689, 25725483, 27182052]; KMT2D [PMID 16054388, 25088689, 32088792]; KRT19 [PMID 16054388, 20160136]; KRT28 [PMID 16054388, 27156127]; KRT33B [PMID 16054388, 27156127]; L1CAM-AS1 [PMID 16054388, 27156127]; LCN2 [PMID 16054388, 19698761]; LCOR [PMID 16054388, 23665804, 29389661, 32088792]; LHB [PMID 909588, 3299987, 16054388, 16614383, 17629525]; LHX4 [PMID 16054388, 31614463]; LLGL2 [PMID 16054388, 17962382]; LMNB2 [PMID 16054388, 27156127]; LRRFIP1 [PMID 16054388, 27156127]; MAGOH [PMID 16054388, 27156127]; MAP4K3 [PMID 16054388, 23019147]; MBD2 [PMID 16054388, 20631324, 30684530]; MED1 [PMID 15650019, 16054388, 29389661, 32088792]; MED25 [PMID 16054388, 27273787]; MEN1 [PMID 16054388, 29389661]; MGMT [PMID 16054388, 29389661]; MIR34B [PMID 16054388, 22113133]; MMP1 [PMID 16054388, 17157789]; MMP2 [PMID 16054388, 36142876].
HSD17B7 changes the state of MMP3 [PMID 16009159, 16054388]; MMP7 [PMID 16009159, 16054388]; MMP9 [PMID 16054388, 20951759]; MT-ATP6 [PMID 16054388, 21034808]; MTA1 [PMID 16054388, 29389661]; MYC [PMID 16054388, 17157789, 19698761, 23071688]; MYH10 [PMID 16054388, 16901965]; N4BP3 [PMID 16054388, 27156127]; NCOA1 [PMID 10964929, 15236964, 15650019, 16054388, 16489025, 16819505 and 12 more]; NCOA2 [PMID 10964929, 15084758, 16054388, 17395694, 17872375, 19838210 and 7 more]; NCOA3 [PMID 16054388, 17157789, 17395694, 17872375, 17910454, 18997820 and 10 more]; NCOA6 [PMID 16054388, 23665804, 29389661, 32088792]; NCOR1 [PMID 16054388, 17157789, 17872375, 19698761, 19858209, 20696891 and 3 more]; NCOR2 [PMID 16054388, 19698761]; NDUFS3 [PMID 16054388, 27156127]; NELFB [PMID 16054388, 23665804, 29389661, 32088792]; NEMF [PMID 16054388, 27156127]; NFKB1 [PMID 10614622, 16054388]; NFKBIB [PMID 16054388, 29389661, 32088792]; NKD1 [PMID 16054388, 17962382]; NMNAT1 [PMID 16054388, 24771768]; NOTCH1 [PMID 16054388, 19838210]; NR0B1 [PMID 16054388, 29389661, 32088792]; NR0B2 [PMID 16054388, 29389661, 32088792]; NR1I2 [PMID 15650019, 16054388, 16054614, 21291553, 22223399, 33049310].
HSD17B7 changes the state of NR1I3 [PMID 16054388, 21768169]; NR3C1 [PMID 16054388, 23183181]; NRBF2 [PMID 16054388, 29389661]; NRIP1 [PMID 16054388, 22071320, 23383871, 23665804, 29389661, 32088792]; NSD1 [PMID 16054388, 29389661, 32088792]; NTPCR [PMID 16054388, 27156127]; P2RX4 [PMID 16054388, 27156127]; PABPN1 [PMID 16054388, 27156127]; PAK6 [PMID 16054388, 29389661, 32088792]; PAPSS1 [PMID 16054388, 27156127]; PARP1 [PMID 16054388, 21732360, 21990073]; PCK1 [PMID 16054388, 21768169]; PDGFA [PMID 15866426, 16054388]; PDGFB [PMID 15866426, 16054388]; PDK3 [PMID 16054388, 27156127]; PELP1 [PMID 16054388, 23665804, 29389661, 32088792]; PGAM4 [PMID 16054388, 27156127]; PGR [PMID 7414049, 8812239, 16054388, 25752796]; PHB2 [PMID 16054388, 18997820]; PIAS1 [PMID 15666801, 16054388]; PLAT [PMID 3119194, 16054388]; PLEKHG3 [PMID 16054388, 27156127]; PNRC1 [PMID 16054388, 29389661, 32088792]; PNRC2 [PMID 16054388, 23665804]; POLR2A [PMID 16054388, 25725483, 27182052].
HSD17B7 changes the state of POU5F1 [PMID 16054388, 22132214, 27551335]; PPARA [PMID 16054388, 29134746]; PPARGC1A [PMID 16054388, 29389661, 32088792]; PPARGC1B [PMID 16054388, 29389661]; PPRC1 [PMID 16054388, 23665804, 29389661, 32088792]; PRAME [PMID 16054388, 23665804, 29389661, 32088792]; PRKCE [PMID 16054388, 31614463]; PRL [PMID 3141044, 9112368, 10652244, 12030773, 15811834, 15950373 and 12 more]; PROX1 [PMID 16054388, 29389661, 32088792]; PSME3 [PMID 16054388, 27156127]; PTGS2 [PMID 16054388, 17872375]; PTHLH [PMID 9790998, 16054388]; PTK2 [PMID 9860891, 11335189, 11583108, 11875334, 12387416, 12402979 and 52 more]; PUF60 [PMID 16054388, 27156127]; RABEP1 [PMID 16054388, 27156127]; RB1 [PMID 16054388, 28880708]; RBBP7 [PMID 16054388, 27156127]; RBL2 [PMID 16054388, 29389661]; RCOR1 [PMID 16054388, 24771768]; RELA [PMID 10614622, 16054388, 24771768]; RFFL [PMID 16054388, 27156127]; RORA [PMID 16054388, 21359227]; SCAND1 [PMID 16054388, 32088792]; SEMG1 [PMID 16054388, 27156127]; SERPINB9 [PMID 14617632, 16054388].
HSD17B7 changes the state of SF1 [PMID 16054388, 27156127]; SHBG [PMID 15081833, 15556074, 16054388, 25349334]; SHC1 [PMID 16024245, 16054388, 23094148]; SIN3A [PMID 16054388, 19620290]; SIRT1 [PMID 16054388, 24771768]; SIRT2 [PMID 16054388, 24771768]; SLC25A1 [PMID 16054388, 27156127]; SLC30A9 [PMID 16054388, 23665804, 29389661]; SMC4 [PMID 16054388, 27156127]; SMPDL3B [PMID 16054388, 27156127]; SMYD1 [PMID 16054388, 27156127]; SNRPF [PMID 16054388, 27156127]; SOCS3 [PMID 16054388, 16055089]; SORBS1 [PMID 16054388, 27156127]; SP1 [PMID 16054388, 16675542, 17088408, 23733894]; SPAG1 [PMID 16054388, 27156127]; SPATA13 [PMID 16054388, 17962382]; SPTB [PMID 16054388, 27156127]; SRA1 [PMID 16054388, 34499926]; SRC [PMID 16054388, 31468104]; SRPRB [PMID 16054388, 27156127]; STUB1 [PMID 16037132, 16054388]; SULT1E1 [PMID 16054388, 23959441]; TFF1 [PMID 8168101, 14617632, 16054388, 16972788, 17157789, 17872378 and 10 more]; TFF2 [PMID 16054388, 20696891].
HSD17B7 changes the state of TGFB1 [PMID 16054388, 16403803]; TGFB1I1 [PMID 16054388, 29389661]; THEM6 [PMID 16054388, 27156127]; THRAP3 [PMID 16054388, 27156127]; THRB [PMID 16054388, 33049310]; TMEM121B [PMID 16054388, 17962382, 20404318]; TMEM205 [PMID 16054388, 27156127]; TNF [PMID 15866426, 16054388, 32328699]; TOMM70 [PMID 16054388, 27156127]; TP53 [PMID 16054388, 22113133]; TRAF6 [PMID 16054388, 29625166]; TRERF1 [PMID 16054388, 29389661]; TRIM2 [PMID 16054388, 27156127]; TRIM24 [PMID 16054388, 32088792]; TRIP4 [PMID 16054388, 32088792]; TRRAP [PMID 16054388, 23665804, 32088792]; TSC22D3 [PMID 16054388, 23183181]; TSFM [PMID 16054388, 27156127]; TSKU [PMID 16054388, 22071320]; TTF1 [PMID 16054388, 19698761]; TUBB2A [PMID 16054388, 27156127]; TXNRD1 [PMID 16054388, 23665804, 29389661, 32088792]; UBE2I [PMID 15666801, 16054388]; UBE3A [PMID 16054388, 23665804, 29389661]; VDR [PMID 16054388, 17088408].
HSD17B7 changes the state of VEGFA [PMID 16054388, 17289903, 18252963, 19828145, 30851587]; VIM [PMID 16054388, 27156127]; WIPI1 [PMID 16054388, 29389661, 32088792]; WWC1 [PMID 16054388, 31614463]; XBP1 [PMID 16054388, 20068169, 25721606]; ZNHIT3 [PMID 16054388, 29389661, 32088792].
HSD17B7 controls consumption of 17beta-estradiol [PMID 16054388]; androgen [PMID 16054388]; estrone [PMID 12732193, 12829805, 16054388].
HSD17B7 controls production of 17beta-estradiol [PMID 12732193, 12829805, 16054388]; estrone [PMID 16054388].
HSD17B7 has its expression controlled by NEXN-AS1 [PMID 31878059].
HSD17B7 has its state changed by CYP2A6 [PMID 23825647].
HSD17B7 is affected by 17beta-estradiol [PMID 23019147]; 2,3,7,8-tetrachlorodibenzodioxine [PMID 21802500, 28213091, 28922406, 33387578]; 3,3',4,4',5-pentachlorobiphenyl [PMID 23196670, 27663891]; 8-Br-cAMP [PMID 22079614]; Arsenic [PMID 25304211]; CGP 52608 [PMID 28238834]; FR900359 [PMID 37730182]; N-nitrosodimethylamine [PMID 17547211]; Nicotine [PMID 23825647]; Yessotoxin [PMID 30679557]; Zinc deficiency [PMID 18593933]; all-trans-retinoic acid [PMID 23724009]; antimony(0) [PMID 17547211]; auramine O [PMID 28722353]; benzo[a]pyrene [PMID 22228805, 26238291, 27901495, 32234424]; beta-naphthoflavone [PMID 22234961]; bis(2-ethylhexyl) phthalate [PMID 19850644, 31163220]; bisphenol A [PMID 21786754, 30903817, 31601247, 36232920]; butan-1-ol [PMID 29432896]; chloropicrin [PMID 26352163]; cisplatin [PMID 27392435, 27594783]; cobalt dichloride [PMID 19376846]; copper(II) chloride [PMID 34921933]; copper(II) sulfate [PMID 19549813]; crocidolite asbestos [PMID 29523930].
HSD17B7 is affected by dipotassium bis[mu-tartrato(4-)]diantimonate(2-) trihydrate [PMID 17547211]; epoxiconazole [PMID 34182286]; fipronil [PMID 27091632]; fluoxetine [PMID 37386098]; fulvestrant [PMID 31601247]; isotretinoin [PMID 20436886]; lipopolysaccharide [PMID 27663891]; methyl methanesulfonate [PMID 23649840]; methylmercury chloride [PMID 31878059]; obeticholic acid [PMID 27939613]; paracetamol [PMID 29067470]; perfluorooctanoic acid [PMID 26879310, 34958885]; sunitinib [PMID 31533062]; tebuconazole [PMID 30458266]; temozolomide [PMID 31758290]; testosterone [PMID 33359661]; torkinib [PMID 30679557]; tris(2-butoxyethyl) phosphate [PMID 29024780]; urethane [PMID 28818685]; valproic acid [PMID 29154799].
HSD17B7 is in a complex with RORA.